Candidate Homo sapiens genes, from OCR of the figure and alias matching: RAC1, KRT19, CTNNB1, NOTCH1, MAML1, HES1, NUMB, CCND1, HRAS
Candidate Mus musculus genes, from OCR of the figure and alias matching: Rac1, Krt19, Ctnnb1, Notch1, Maml1, Hes1, Numb, Ccnd1

Caption: Schematic diagram depicting the KRT19-mediated regulation of NUMB expression, NOTCH signaling pathway and cancer/cancer stem-like cells (CSLC) properties in KRT19-overexpressing breast cancer cells. (a) KRT19 directly interacts with the β-catenin-RAC1 complex and stabilizes the ubiquitination and proteasomal degradation of β-catenin. This increases the nuclear translocation of β-catenin, enhancing NUMB expression in the process, which downregulates NOTCH signaling, its target genes, and consequently, cell proliferation, migration, invasion, drug resistance, and sphere formation. Patient-derived CD133high/CXCR4high/ALDH1high KU-CSLCs, which showed significantly reduced KRT19 expression, (b) displayed highly enhanced CSLC properties.
Paper: KRT19 directly interacts with β-catenin/RAC1 complex to regulate NUMB-dependent NOTCH signaling pathway and breast cancer properties. S K Saha, et al. Oncogene. 2017 Jan 19;36(3):332-349. PMC5270332, F8
Pathway figure: Schematic diagram depicting the KRT19-mediated regulation of NUMB expression, NOTCH signaling pathway and cancer/cancer stem-like cells (CSLC) properties in KRT19-overexpressing breast cancer cells
